# Glyceraldehyde-3-phosphate dehydrogenase (gene GAPDH, UniProt P10096, BMDBP00154)

Organism: Bos taurus
Type: enzyme
EC: 1.2.1.12, 2.6.99.-
General function: Carbohydrate transport and metabolism
Specific function: Has both glyceraldehyde-3-phosphate dehydrogenase and nitrosylase activities, thereby playing a role in glycolysis and nuclear functions, respectively. Glyceraldehyde-3-phosphate dehydrogenase is a key enzyme in glycolysis that catalyzes the first step of the pathway by converting D-glyceraldehyde 3-phosphate (G3P) into 3-phospho-D-glyceroyl phosphate. Modulates the organization and assembly of the cytoskeleton. Facilitates the CHP1-dependent microtubule and membrane associations through its ability to stimulate the binding of CHP1 to microtubules. Also participates in nuclear events including transcription, RNA transport, DNA replication and apoptosis. Nuclear functions are probably due to the nitrosylase activity that mediates cysteine S-nitrosylation of nuclear target proteins such as SIRT1, HDAC2 and PRKDC. Component of the GAIT (gamma interferon-activated inhibitor of translation) complex which mediates interferon-gamma-induced transcript-selective translation inhibition in inflammation processes. Upon interferon-gamma treatment assembles into the GAIT complex which binds to stem loop-containing GAIT elements in the 3'-UTR of diverse inflammatory mRNAs (such as ceruplasmin) and suppresses their translation (By similarity).

## Reactions
D-Glyceraldehyde 3-phosphate + NAD + Hydrogen phosphate <=> Glyceric acid 1,3-biphosphate + NADH
D-Glyceraldehyde 3-phosphate + NAD => Glyceric acid 1,3-biphosphate + Hydrogen phosphate + NADH

## Associated metabolites
NAD; D-Glyceraldehyde 3-phosphate; Glyceric acid 1,3-biphosphate; Phosphate; NADH

## Pathways
Carbohydrate degradation; Glycolysis (SMP0087222); Pyruvate from D-glyceraldehyde 3-phosphate: step 1/5